Daro_1932 regulon
Dechloromonas aromatica RCB, RegPrecise 3

Regulator family: GntR/MocR
Regulator locus tag: Daro_1932
Regulog: Daro_1932 - Various betaproteobacteria
Regulator type: Transcription factor
Size: 1 genes in 1 operons
Method: comparative genomics reconstruction; positions are relative to the first gene's start codon

Regulated operons:
Operon Daro_1931
  Site: ACCAGTACAGATGA-(11)-ACCGGCACAGTTTT-(8)-AATACTGTACCGAT-(11)-TTCATTGTGACTGT at -118 (score 18.9)
  Daro_1931: hypothetical protein
